ferredoxin [4Fe-4S] (fdx1, PA0362)

Organism: Pseudomonas aeruginosa PAO1
Location: Unknown
Specific function: iron-sulfur cluster binding